L-lysine degradation IV

Source: MetaCyc pathway diagram

Processes:
1. lys + O2 => CO2 + H2O + 5-aminopentanamide
   catalysed by: DavB (needs or is activated by FAD) (inhibited by ammonium, Na+, p-chloromercuribenzoate, Mn2+, Hg2+, 6-aminohexanoate, K+, spermidine, Mg2+)
2. 5-aminopentanamide + H2O => ammonium + 5-aminopentanoate
   catalysed by: DavA (needs or is activated by Fe3+, Al3+) (inhibited by Mg2+, arsenite, Hg2+, Cu2+, Ca2+, Co2+, Pb2+, Fe2+, Sn2+, p-hydroxymercuribenzoate, Ba2+, Cd2+, Zn2+)
3. 2-oxoglutarate + 5-aminopentanoate => glu + glutarate semialdehyde
   catalysed by: DavT; 5-aminovalerate transaminase; GabT
4. H2O + NADP+ + glutarate semialdehyde => NADPH + glutarate + 2 H+
   catalysed by: DavD; GabD
5. succinyl-CoA + glutarate <=> glutaryl-CoA + succinate
   catalysed by: succinyl-CoA-glutarate CoA-transferase [mitochondrial matrix]

Identifier: PWY-5280
